Curated chemical-gene interactions, Comparative Toxicogenomics Database
Organism: Rattus norvegicus

The compound analog results in decreased activity of protein:
- Adrb1, Adrb2 (PMID 11886792)

Compound: 2-chloroethylamine (MeSH C010076)
